Pathway figure: Summary flow chart of potential pathway through which reductions in Jmjd3 expression could reduce expression of key genes that affect myogenesis, as indicated by RNA-seq and QPCR data in the present investigation
Paper: Hemizygous mutation of Jmjd3 in muscle stem cells increases H3K27 methylation on Pax7 leading to impaired myogenesis. James G. Tidball, et al. Am J Physiol Cell Physiol. 2025 Dec 01;329(6). PMC12707994, F6
Possible Homo sapiens genes, matched automatically to the figure's text: ME2, PAX7, CENPE, CDH5, IGFBP5, C1QTNF3, MOXD1, NRP1, JAG1, PEG3, PLAGL1, PRSS23, SEMA3E, TNFSF15, TGM2, TGFB2, MYF5, MYOD1, MYOG, MSTN, CDH15, ACTN2, COL5A3, GUCY1A2, RGS5, MYH11, ACTC1, ACAN, ACSL3, ANKRD1, AKAP9, AKAP6, CADM1, ARHGAP5, ASB5, CHRNA1, CAMK1G, CKM, CHRNG, CHRND, DOK7, COL18A1, ERBB3, DNER, EEF1A2, FGD5, GATM, FNDC5, HES6, H19, IGFBP3, KCNF1, INHBA, KIF5B, LRRN1, LRRN2, MMRN2, MCAM, MYMK, ANO5, CDH6, AQP5, ESF1, CLDN4, CXADR, FBXO32, FAM107A, GRIK3, HEY1, NGFR, PRRG4, RAP1GAP2, SMC4, STC1, UTS2B, TSPAN2, VPS13A, VAV3, MYOM3, NEXN, NREP, PCSK2, PARM1, NTN4, PODXL, RAPSN, RBM24, PURB, SACS, ROCK2, SCT, SEMA3D, SHISA2, SLC35F1, SOX11, SYNPO2, TGFB3, TG, TNFSF11, TNNT2, TPPP3, TOP2B, TTN, WNT9A

Caption: Summary flow chart of potential pathway through which reductions in Jmjd3 expression could reduce expression of key genes that affect myogenesis, as indicated by RNA-seq and QPCR data in the present investigation. Increased H3K27 methylation of Pax7 is associated with reductions in Pax7 expression and reduced expression of 17 genes that are directly activated by Pax7. Reduced expression of two of those Pax7 targets, Myf5 and Myod1, is associated with down-regulation of genes that are activated by Myf5 and / or Myod1, including Myog. Myog down-regulation is then associated with down-regulation of the expression of 27 additional Myog target genes that are not also targets of Myod1. Gene names that are underlined are genes that were identified as down-regulated by RNA-seq and their down-regulation was verified by QPCR. Gene names that are shown in red type were identified as down-regulated by RNA-seq or QPCR and their down-regulation confirmed by western blot and immunohistochemistry. * indicates that many genes that are regulated by MyoD are also regulated by Myf5 although MyoD is generally a stronger transcriptional activator (45)
